Nicotine Action Pathway
Source: PathBank, through Pathway Commons. Organism: Homo sapiens.
Genes (42): ABCC8, ALG10B, AOX1, ATP1A1, ATP1A2, ATP1A3, ATP1A4, ATP1B1, ATP1B2, ATP1B3, CACNA1A, CACNA1C, CACNA1G, CACNA1H, CACNA2D2, CACNB1, CHRNA4, CHRNB2, CYP2A6, CYP2B6, FMO3, FXYD2, GRIN1, GRIN2A, GRIN3A, KCND2, KCNE2, KCNH2, KCNIP2, KCNQ2, KCNQ3, KCNQ4, KCNQ5, ORAI1, SCN10A, SCN1B, SCN5A, SNTA1, SNTB1, SNTB2, UGT1A4, UGT1A9
Small molecules (19): (S)-nicotine; (S)-nicotinium N-alpha-D-glucosiduronate; (S)-nornicotine; 5'-Hydroxycotinine; Hydroxycotinine; LSM-39319; Nicotine imine; Norcotinine; UDP; UDP-alpha-D-glucuronic acid; calcium(2+); cotinine N-oxide; cotinine glucuronide; formaldehyde; hydrogen peroxide; nicotine N(1')-oxide; potassium(1+); sodium(1+); trans-3-hydroxycotinine beta-D-glucuronide
These relations were computed from reaction records, so a cited paper may support only one of the underlying steps.

Network:
- Each of ABCC8, KCND2, KCNE2, KCNH2, KCNIP2 catalyses a step that precedes the step catalysed by ATP1A1, ATP1A2, ATP1A3, ATP1A4, ATP1B1, ATP1B2, ATP1B3, FXYD2 [PMID 2430951, 2477373, 2559024, 2838329, 8798450, 8918259 and 64 more].
- ALG10B catalyses a step that precedes the step catalysed by ATP1A1, ATP1A2, ATP1A3, ATP1A4, ATP1B1, ATP1B2, ATP1B3, FXYD2.
- Each of ATP1A1, ATP1A2, ATP1A3, ATP1A4, ATP1B1, ATP1B2, ATP1B3, FXYD2 catalyses a step that precedes the step catalysed by CHRNA4, CHRNB2, SCN10A, SCN1B, SCN5A [PMID 1309946, 1325650, 2430951, 2477373, 2559024, 2838329 and 51 more]; SNTA1, SNTB1, SNTB2.
- Each of CHRNA4, CHRNB2 catalyses a step that precedes the step catalysed by ATP1A1, ATP1A2, ATP1A3, ATP1A4, ATP1B1, ATP1B2, ATP1B3, FXYD2 [PMID 1309946, 1325650, 2430951, 2477373, 2559024, 2838329 and 51 more].
- Nicotine imine is consumed under control of AOX1.
- LSM-39319 is consumed under control of CYP2A6, UGT1A4, UGT1A9.
- UDP-alpha-D-glucuronic acid is consumed under control of UGT1A4, UGT1A9.
- (S)-nicotine is consumed under control of CYP2A6, CYP2B6, FMO3; UGT1A4, UGT1A9 [PMID 12433823, 14570768, 15135306].
- Nicotine imine is used to produce LSM-39319, hydrogen peroxide.
- Hydroxycotinine is used to produce trans-3-hydroxycotinine beta-D-glucuronide.
- LSM-39319 is used to produce 5'-Hydroxycotinine, Hydroxycotinine, Norcotinine, UDP, cotinine N-oxide, cotinine glucuronide, formaldehyde.
- UDP-alpha-D-glucuronic acid is used to produce (S)-nicotinium N-alpha-D-glucosiduronate, UDP, cotinine glucuronide.
- (S)-nicotine is used to produce (S)-nicotinium N-alpha-D-glucosiduronate, (S)-nornicotine, Nicotine imine, UDP, nicotine N(1')-oxide.
- (S)-nornicotine is used to produce Norcotinine.
- AOX1 controls production of LSM-39319; hydrogen peroxide [PMID 43154, 6380540, 11050152, 11306106, 14709625, 22279051].
- CYP2A6 controls production of Hydroxycotinine, Nicotine imine, Norcotinine, formaldehyde.
- CYP2B6 controls production of Nicotine imine.
- FMO3 controls production of nicotine N(1')-oxide.
- UGT1A4 controls production of cotinine glucuronide; UDP [PMID 1339448, 3082969, 4639028, 6654901, 6796486, 8027054 and 5 more]; (S)-nicotinium N-alpha-D-glucosiduronate [PMID 12433823, 14570768, 15135306].
- UGT1A9 controls production of cotinine glucuronide; UDP [PMID 8687483, 12433823, 14570768, 15135306, 16258079]; (S)-nicotinium N-alpha-D-glucosiduronate [PMID 12433823, 14570768, 15135306].
- LSM-39319 reacts with UDP-alpha-D-glucuronic acid.
- UDP-alpha-D-glucuronic acid reacts with (S)-nicotine.
- Each of ABCC8, KCND2, KCNE2, KCNH2, KCNIP2 controls transport of the chemical potassium(1+) [PMID 9023774, 9230439, 9452476, 9831708, 10025409, 10219239 and 51 more].
- ALG10B controls transport of the chemical potassium(1+).
- Each of CACNA1A, CACNB1, GRIN1, GRIN2A, ORAI1 controls transport of the chemical calcium(2+) [PMID 1309948, 2457808, 2844759, 5961668, 6218823, 8107964 and 49 more].
- Each of CACNA1C, CACNA2D2 controls transport of the chemical calcium(2+) [PMID 1309948, 2457808, 2844759, 5961668, 6218823, 7641683 and 63 more].
- Each of CACNA1G, CACNA1H, GRIN3A, KCNQ2, KCNQ3, KCNQ4, KCNQ5 controls transport of the chemical calcium(2+).
- Each of CHRNA4, CHRNB2 controls transport of the chemical sodium(1+) [PMID 1309946, 1325650, 7720699, 8626462, 8987816, 9037075 and 38 more]; potassium(1+); calcium(2+) [PMID 1309948, 2457808, 2844759, 5961668, 6218823, 8107964 and 49 more].
- Each of SCN10A, SCN1B, SCN5A controls transport of the chemical sodium(1+) [PMID 1309946, 1325650, 7720699, 8626462, 8987816, 9037075 and 38 more].
- Each of SNTA1, SNTB1, SNTB2 controls transport of the chemical sodium(1+).
- Found in complexes with one another: ATP1A1, ATP1A2, ATP1A3, ATP1A4, ATP1B1, ATP1B2, ATP1B3, FXYD2 [PMID 14681455, 18075585, 19542013, 21228272, 25772291, 35803952 and 1 more].
- Found in complexes with one another: CACNA1A, CACNA2D2, CACNB1.
- Found in complexes with one another: GRIN1, GRIN2A, GRIN3A [PMID 14681455, 18184566, 19793963, 22246434, 24386575, 25556790 and 1 more].
- Found in complexes with one another: CHRNA4, CHRNB2 [PMID 12202488].
- Found in complexes with one another: KCND2, KCNIP2 [PMID 11747815, 14681455].
- Found in complexes with one another: SCN10A, SCN1B.